manganese oxidation I (MetaCyc pathway; reactions matched in BKMS-react)

1. 2 Mn(II) + 2 H+ + H2O2 = 2 Mn(III) + 2 H2O
   enzyme: ferroxidase (EC 1.16.3.1) [Homo sapiens CP, FXN, FTH1, FTMT, HEPH, HEPHL1; Mus musculus Cp, Fxn, Fth1, Ftmt, Heph, Hephl1; Saccharomyces cerevisiae S288C FET3, YFH1; Escherichia coli K-12 bfr; Arabidopsis thaliana FH, FER1, FER2, FER3, FER4]; manganese oxidase (EC 1.16.3.3); no enzyme assigned; manganese peroxidase (EC 1.11.1.13); versatile peroxidase (EC 1.11.1.16); dye decolorizing peroxidase (EC 1.11.1.19)
   note: natural substrates
   ids: KEGG R00011; MetaCyc MANGANESE-PEROXIDASE-RXN,RXN-11646; SABIO-RK 6477; BRENDA BR40497,BR52155
2. 4 Mn3+ + O2 + 6 H2O = 4 MnIVO2 + 12 H+
   enzyme: manganese oxidase (EC 1.16.3.3); no enzyme assigned
   note: natural substrates
   ids: MetaCyc RXN-11645; BRENDA BR52156
Gene names in square brackets are Swiss-Prot proteins with that EC number.